Subunit: RNGTT
Organism: Homo sapiens

Complexes listed under this subunit:
1. RNGTT x4 [PDB; PDB:2c46, PDB:3s24]